Drug: Cosfroviximab (USAN/INN)
KEGG drug D10919

Properties:
Type: Peptide Monoclonal antibody
Sequence: (Heavy chain) DVKLLESGGG LVQPGGSLKL SCAASGFSLS TSGVGVGWFR QPSGKGLEWL ALIWWDDDKY YNPSLKSQLS ISKDFSRNQV FLKISNVDIA DTATYYCARR DPFGYDNAMG YWGQGTSVTV SSASTKGPSV FPLAPSSKST SGGTAALGCL VKDYFPEPVT VSWNSGALTS GVHTFPAVLQ SSGLYSLSSV VTVPSSSLGT QTYICNVNHK PSNTKVDKRV EPKSCDKTHT CPPCPAPELL GGPSVFLFPP KPKDTLMISR TPEVTCVVVD VSHEDPEVKF NWYVDGVEVH NAKTKPREEQ YNSTYRVVSV LTVLHQDWLN GKEYKCKVSN KALPAPIEKT ISKAKGQPRE PQVYTLPPSR DELTKNQVSL TCLVKGFYPS DIAVEWESNG QPENNYKTTP PVLDSDGSFF LYSKLTVDKS RWQQGNVFSC SVMHEALHNH YTQKSLSLSP GK (Light chain) DIVMTQSPLS LSTSVGDRVS LTCKASQNVG TAVAWYQQKP GQSPKLLIYS ASNRYTGVPD RFTGSGSGTD FTLTISNMQS EDLADYFCQQ YSSYPLTFGA GTKLELRTVA APSVFIFPPS DEQLKSGTAS VVCLLNNFYP REAKVQWKVD NALQSGNSQE SVTEQDSKDS TYSLSSTLTL SKADYEKHKV YACEVTHQGL SSPVTKSFNR GEC (Disulfide bridge: H22-H97, H149-H205, H225-L213, H231-H'231, H234-H'234, H266-H326, H372-H430, H'22-H'97, H'149-H'205, H'225-L'213, H'266-H'326, H'372-H'430, L23-L88, L133-L193, L'23-L'88, L'133-L'193)

Efficacy:
Antiviral

Targets:
Ebolavirus envelope glycoprotein

Pathways of the targets:
Viral genome structure (ko03230)

Classification:
Antimicrobials > Antivirals > Entry, fusion or uncoating inhibitor > Ebolavirus glycoprotein

Comment:
Treatment of Ebola virus

Cross-references:
CAS: 1792982-57-0
PubChem: 342581776
